CMP-3-deoxy-D-manno-octulosonate biosynthesis in Chlorobaculum tepidum (strain ATCC 49652 / DSM 12025 / NBRC 103806 / TLS) (Chlorobium tepidum)

Class: Nucleotide-sugar biosynthesis

Sub-pathway: CMP-3-deoxy-D-manno-octulosonate from 3-deoxy-D-manno-octulosonate and CTP
Step 1 of 1: 3-deoxy-manno-octulosonate cytidylyltransferase, gene kdsB (CT1830), UniProt Q8KBF7, EC 2.7.7.38
  3-deoxy-alpha-D-manno-oct-2-ulosonate + CTP = CMP-3-deoxy-beta-D-manno-octulosonate + diphosphate [RHEA:23448]
  Location: Cytoplasm
  Function: Activates KDO (a required 8-carbon sugar) for incorporation into bacterial lipopolysaccharide in Gram-negative bacteria.
  Evidence for the pathway: by sequence model
